Pathway figure: Predictive Power Estimation Algorithm (PPEA) - A New Algorithm to Reduce Overfitting for Genomic Biomarker Discovery
Paper: Predictive Power Estimation Algorithm (PPEA) - A New Algorithm to Reduce Overfitting for Genomic Biomarker Discovery. Jiangang Liu, et al. PLoS One. 2011;6(9):e24233. PMC3174148, F4
Text mining of the figure suggests these Homo sapiens genes: RFXAP, HLA-DOA, CNP, HLA-DRA, EGR3, TP53, PRMT2, CTSH, TRPV2, FABP4

Caption: The involved genes are highlighted in the red color. The lines between genes represent known interactions, with solid lines representing direct interactions and dashed lines representing indirect interactions. The high scores associated with these networks indicate they were highly unlikely to be formed by chance. (A) 11 out of the top 20 genes for BDH signature are involved with p53 and ERBB2 pathways (Network 1, Cancer, Cell Cycle, Cell Death, score of 28), and (B) 17 out of the top 20 inflammation signature genes are involved with inflammatory pathway NFκB (Network 1, Immune Response, Cell-To-Cell Signaling and Interaction, Connective Tissue Disorders, score of 47). (C) 9 of the top 20 genes for the necrosis signature are also involved with Immune Response pathway, majorly NFκB complex, and (D) 3 of the top 20 genes for necrosis are associated with cell death (Network 2, Cancer, Cell Death, Cell Cycle, score of 6).
